biochanin A
organism not stated, Comparative Toxicogenomics Database, MeSH C004541

Biochanin A results in decreased activity of protein:
- AKR1C3 (PMID 19007764)
- HSD17B1 (PMID 16023337)
- SLC22A2 (PMID 37057715)

Biochanin A results in increased activity of protein:
- RORA, RORC (PMID 25583575)

Interactions in context:
- biochanin A promotes the reaction [ESR1 protein binds to ESR1 protein] (PMID 34848279)
- biochanin A binds to and results in increased activity of ESRRA protein (PMID 16515477)
- [biochanin A results in increased activity of RORA protein] which results in increased expression of IL17A mRNA (PMID 25583575)
- [biochanin A results in increased activity of RORC protein] which results in increased expression of IL17A mRNA (PMID 25583575)

Effects on cell and tissue processes:
- biochanin A results in decreased peptidase activity (PMID 38266663)
